TRIM55 and TRIM21-mediated inhibition of NFKB2 (Human)
Organism: Homo sapiens
Type: Gene Ontology causal activity model

Activities:
1. ubiquitin-like ligase-substrate adaptor activity, enabled by TRIM55 [PMID 37816088]
   input: TRIM21 [PMID 37816088]; VCP [PMID 37816088]
   occurs in: cytoplasm [PMID 37816088]
   part of: positive regulation of non-canonical NF-kappaB signal transduction [PMID 37816088]
   provides input for step 2 (TRIM21 ubiquitin protein ligase activity) [PMID 37816088]

2. ubiquitin protein ligase activity, enabled by TRIM21 [PMID 37816088]
   input: VCP [PMID 37816088]
   occurs in: cytoplasm [PMID 16316627]
   part of: protein K63-linked ubiquitination (part of positive regulation of non-canonical NF-kappaB signal transduction) [PMID 37816088]
   directly positively regulates (+) step 4 (VCP K48-linked polyubiquitin modification-dependent protein binding) [PMID 37816088]

3. ubiquitin protein ligase activity, enabled by TRIM55 [PMID 37816088]
   input: NFKB2 [PMID 37816088]
   occurs in: cytoplasm [PMID 37816088]
   part of: protein K48-linked ubiquitination (part of positive regulation of non-canonical NF-kappaB signal transduction) [PMID 37816088]
   provides input for step 4 (VCP K48-linked polyubiquitin modification-dependent protein binding) [PMID 37816088]

4. K48-linked polyubiquitin modification-dependent protein binding, enabled by VCP [PMID 37816088]
   input: NFKB2 [PMID 37816088]
   occurs in: cytoplasm [PMID 27753622]
   part of: positive regulation of non-canonical NF-kappaB signal transduction [PMID 37816088]
   directly negatively regulates (-) step 5 (NFKB2 DNA-binding transcription activator activity, RNA polymerase II-specific) [PMID 37816088]

5. DNA-binding transcription activator activity, RNA polymerase II-specific, enabled by NFKB2 [PMID 12835724]
   occurs in: nucleus [PMID 15677444]
   part of: canonical NF-kappaB signal transduction [PMID 37816088]

Gene products: NFKB2, TRIM21, TRIM55, VCP